RHEA:63340: oxazoline synthase

Enzyme classification: EC 6.2.2.2, oxazoline synthase
Equation: L-amino acyl-L-seryl-[protein] + ATP = (S,S)-2-(C-substituted-aminomethyl)-4-acyl-2-oxazoline-[protein] + ADP + phosphate + H(+)
Left side:
- L-amino acyl-L-seryl-[protein]: GENERIC:16324; reactive part an L-amino acyl-L-seryl dipeptide residue (CHEBI:145819)
- ATP [ATP(4−)]: CHEBI:30616; formula C10H12N5O13P3, charge -4; SMILES Nc1ncnc2c1ncn2[C@@H]1O[C@H](COP(=O)([O-])OP(=O)([O-])OP(=O)([O-])[O-])[C@@H](O)[C@H]1O
Right side:
- (S,S)-2-(C-substituted-aminomethyl)-4-acyl-2-oxazoline-[protein]: GENERIC:16318; reactive part (S,S)-2-(C-substituted-aminomethyl)-4-acyl-2-oxazoline residue (CHEBI:145822)
- ADP [ADP(3−)]: CHEBI:456216; formula C10H12N5O10P2, charge -3; SMILES Nc1ncnc2c1ncn2[C@@H]1O[C@H](COP(=O)([O-])OP(=O)([O-])[O-])[C@@H](O)[C@H]1O
- phosphate [hydrogenphosphate]: CHEBI:43474; formula HO4P, charge -2; SMILES O=P([O-])([O-])O
- H(+) [hydron]: CHEBI:15378; formula H, charge 1; SMILES [H+]
Reaction SMILES (left to right): *N[C@@H](*)C(=O)N[C@@H](CO)C(*)=O.NC1=NC=NC2=C1N=CN2[C@@H]1O[C@H](COP(=O)([O-])OP(=O)([O-])OP(=O)([O-])[O-])[C@@H](O)[C@H]1O>>*N[C@@H](*)C1=N[C@H](C(*)=O)CO1.NC1=NC=NC2=C1N=CN2[C@@H]1O[C@H](COP(=O)([O-])OP(=O)([O-])[O-])[C@@H](O)[C@H]1O.O=P([O-])([O-])O.[H+]
Status: approved, chemically balanced.
Cross-references: MetaCyc RXN-21185

Literature: PMID:30661981, PMID:22401305
